MNXR198387: UDP-alpha-D-glucose:protopanaxadiol-type ginsenoside 3-O-glucosyltransferase (configuration-retaining)

Reaction: UDP (MNXM1102128) + (20S)-ginsenoside F2 (MNXM1371024) + H(+) (MNXM1) = UDP-alpha-D-glucose (MNXM1364019) + (20S)-ginsenoside C-K (MNXM1368176)
Mass and charge balanced.
Compounds:
- UDP (MNXM1102128; chebi:58223), C9H11N2O12P2, charge -3, SMILES O=C1C=CN([C@@H]2O[C@H](COP(=O)([O-])OP(=O)([O-])[O-])[C@@H](O)[C@H]2O)C(=O)N1
- (20S)-ginsenoside F2 (MNXM1371024; chebi:77145), C42H72O13, charge 0, SMILES CC(C)=CCC[C@](C)(O[C@@H]1O[C@H](CO)[C@@H](O)[C@H](O)[C@H]1O)[C@H]1CC[C@]2(C)[C@@H]1[C@H](O)C[C@@H]1[C@@]3(C)CC[C@H](O[C@@H]4O[C@H](CO)[C@@H](O)[C@H](O)[C@H]4O)C(C)(C)[C@@H]3CC[C@]12C
- H(+) (MNXM1; mnx:PROTON), H, charge 1, SMILES [H+]
- UDP-alpha-D-glucose (MNXM1364019; chebi:58885), C15H22N2O17P2, charge -2, SMILES O=C1C=CN([C@@H]2O[C@H](COP(=O)([O-])OP(=O)([O-])O[C@H]3O[C@H](CO)[C@@H](O)[C@H](O)[C@H]3O)[C@@H](O)[C@H]2O)C(=O)N1
- (20S)-ginsenoside C-K (MNXM1368176; chebi:77146), C36H62O8, charge 0, SMILES CC(C)=CCC[C@](C)(O[C@@H]1O[C@H](CO)[C@@H](O)[C@H](O)[C@H]1O)[C@H]1CC[C@]2(C)[C@@H]1[C@H](O)C[C@@H]1[C@@]3(C)CC[C@H](O)C(C)(C)[C@@H]3CC[C@]12C
EC numbers: 2.4.1.364 (protopanaxadiol-type ginsenoside 3-O-glucosyltransferase)

The same reaction in each source database:
- KEGG R12384 (UDP-alpha-D-glucose:protopanaxadiol-type ginsenoside 3-O-glucosyltransferase (configuration-retaining)): UDP-glucose + Ginsenoside C-K <=> UDP + Ginsenoside F2
- MetaCyc RXN-19696: UDP-alpha-D-glucose + ginsenoside C-K => ginsenoside F2 + UDP + H+
- Rhea 57992: (20S)-ginsenoside C-K + UDP-alpha-D-glucose = (20S)-ginsenoside F2 + UDP + H(+)
